Pathway figure: Model of Adamts1-mediated impairment of MSCs adipocyte commitment
Paper: The miR-181d-regulated metalloproteinase Adamts1 enzymatically impairs adipogenesis via ECM remodeling. S-Z Chen, et al. Cell Death Differ. 2016 Nov 1;23(11):1778-1791. PMC5071569, F8

Caption: Model of Adamts1-mediated impairment of MSCs adipocyte commitment. Adipogenesis is a bi-phasic process: lineage commitment into preadipocytes, and terminal differentiation into mature adipocytes. Adamts1 is predominantly implicated in adipocyte lineage commitment and contributes to the development of obesity. Adamts1 impairs adipocyte lineage commitment through ECM remodeling following by activating FAK–ERK signaling pathway. Additionally, miR-181d, upregulated by BMP4, dominated Adamts1-ECM-FAK–ERK axis during adipocyte lineage commitment
